Purine metabolism in Pseudomonas putida KT2440
Subsystem of iJN746, a genome-scale metabolic model of Pseudomonas putida KT2440. It holds 1 reaction and 1 gene.

reaction | equation | compartment | EC | gene rule | PMID
Glutamine phosphoribosyldiphosphate amidotransferase | L-Glutamine + H2O + 5-Phospho-alpha-D-ribose 1-diphosphate → L-Glutamate + Diphosphate + 5-Phospho-beta-D-ribosylamine | cytosol | 2.4.2.14 | purF | -